Proteomics analysis of gastrocnemius and soleus muscle in the ET group
Aerobic Exercise Modulates Proteomic Profiles in Gastrocnemius Muscle of db/db Mice, Ameliorating Sarcopenia. Yen-Chun Huang, et al. Life (Basel). 2024 Mar;14(3). PMC10971967, F6

Summary of proteomics analysis of gastrocnemius and soleus muscle in the ET group. (a) Exercise-training-regulated proteins’ role in improving metabolic pathways (glucose and lipids), muscle regeneration, insulin sensitivity, antioxidant levels, fibrosis, and angiogenesis. Red and pink muscle fiber types are denoted by I and II, respectively. Upregulated proteins are highlighted with a yellow background, while downregulated proteins are highlighted with a blue background. The anticipated increases and decreases in biofunction are represented by the orange and blue arrows pointing upward and downward, respectively. (b) The ameliorating effect of aerobic exercise on T2DM-induced sarcopenia through ECM remodeling in the gastrocnemius muscle via a TGF-β signaling pathway. Increases and decreases in DEP levels are represented by the black arrows pointing upward and downward, respectively. (c) Localization of DEPs linked to muscle regeneration in gastrocnemius muscle. DEPs—differentially expressed proteins, ECM—extracellular matrix, ET—mouse group (n = 4) that was subjected to a six-week aerobic exercise intervention, ROS—reactive oxygen species, TGF-β—transforming growth factor-beta, and SED—sedentary control group (n = 4)

Automatic matches of the figure's words to Homo sapiens gene names (unchecked): MAPK1, DLAT, HK2, PDHA1, PDHB, SIRT2, PDK2, PGK1, PCCB, PCCA, NDUFAB1, APIP, EHD2, CASQ1, TUBB4B, TUBB, MUSTN1, COL4A2, COL1A1, ENG, MDH2, NDUFB10, AUH, LAMA4
